# 4-Hydroxybutanoic acid <=> Vinylacetyl-CoA
KEGG reaction R03141

Equation:
4-Hydroxybutanoic acid <=> Vinylacetyl-CoA

Comment:
* catalysed by two enzymes (see R05336+R05337)
